Riboflavin metabolism in an unnamed organism
Subsystem of Model Exported from COBRA Toolbox (BioModels MODEL2408040004), a genome-scale metabolic model of an unnamed organism. It holds 9 reactions and 5 genes.

reaction | equation | compartment | EC | gene rule | PMID
R535: RIBFLA1 | D-Ribulose 5-phosphate -> Formate + L-3,4-Dihydroxybutan-2-one 4-phosphate | cytoplasm | 4.1.99.12 | COBRAProtein311 | -
R536: RIBFLA2 | L-3,4-Dihydroxybutan-2-one 4-phosphate + 4-(1-D-Ribitylamino)-5-amino-2,6-dihydroxypyrimidine -> 2 H2O + Orthophosphate + 6,7-Dimethyl-8-(1-D-ribityl)lumazine | cytoplasm | 2.5.1.78 | COBRAProtein312 | -
R541: RIBFLA7 | 2 6,7-Dimethyl-8-(1-D-ribityl)lumazine <-> 4-(1-D-Ribitylamino)-5-amino-2,6-dihydroxypyrimidine + Riboflavin | cytoplasm | 2.5.1.9 | COBRAProtein314 | -
R542: RIBFLA8 | Adenosine 5'-triphosphate + Riboflavin -> Adenosine 5'-diphosphate + Flavin mononucleotide | cytoplasm | 2.7.1.26 | COBRAProtein315 | -
R543: RIBFLA9 | Adenosine 5'-triphosphate + Flavin mononucleotide -> Pyrophosphate + Flavin adenine dinucleotide | cytoplasm | 2.7.7.2 | COBRAProtein315 | -
R537: RIBFLA3 | 3 H2O + Guanosine 5'-triphosphate -> Formate + Pyrophosphate + 2,5-Diamino-6-(5-phospho-D-ribosylamino)pyrimidin-4(3H)-one | cytoplasm | 3.5.4.25 | COBRAProtein311 | -
R538: RIBFLA4 | H2O + 2,5-Diamino-6-(5-phospho-D-ribosylamino)pyrimidin-4(3H)-one -> Ammonia + 5-Amino-6-(5'-phosphoribosylamino)uracil | cytoplasm | 3.5.4.26 | COBRAProtein313 | -
R539: RIBFLA5 | NADP+ + 5-Amino-6-(5'-phosphoribosylamino)uracil -> Hydron + NADPH + 5-Amino-6-(5-phospho-D-ribitylamino)uracil | cytoplasm | 1.1.1.193 | COBRAProtein313 | -
R540: RIBFLA6 | H2O + 5-Amino-6-(5-phospho-D-ribitylamino)uracil -> Orthophosphate + 4-(1-D-Ribitylamino)-5-amino-2,6-dihydroxypyrimidine | cytoplasm | 3.1.3.104 | - | -

Genes: COBRAProtein311, COBRAProtein312, COBRAProtein313, COBRAProtein314, COBRAProtein315